Slamf1: innate immunity interactions
Curated in InnateDB. Organism: Mus musculus.

Stat4 interacts with Slamf1 (transcriptional regulation; Slamf1 dna). chromatin immunoprecipitation array, CD4-positive helper T cell, PMID 19710469